Human tumor cell lines
Organism: Homo sapiens
Source: UniProt tissue, tissue

Members (3):
B3GNT8, CDCP1, SMOX